Transport systems of one family in the Transporter Classification Database (Putative transport proteins).

Uncharacterized protein of 173 aas and 5 TMSs in a 2 + 2 + 1 arrangement.
  Example: UP of Candidatus Wolfebacteria bacterium
  Protein: AKM77757.1 - protein of unknown function with transmembrane region - Candidatus Wolfebacteria bacterium GW2011_GWB1_47_1 - 5 TMS

Uncharacterized protein of 200 aas and 5 TMSs
  Example: UP of Aquiflexum balticum
  Protein: WP_084121588.1 - hypothetical protein - Aquiflexum balticum - 5 TMS

Uncharacterized protein of 187 aas and 5 TMSs
  Example: UP of Candidatus Zixibacter bacterium
  Protein: EQB62783.1 - hypothetical protein RBG1_1C00001G0362 - candidate division Zixibacteria bacterium RBG-1 - 5 TMS

Uncharacterized protein of 191 aas and 5 TMSs
  Example: UP of Alkaliflexus imshenetskii
  Protein: WP_026475263.1 - hypothetical protein - Alkaliflexus imshenetskii - 5 TMS

The entry described above is The Uncharacterized Bacterial 5 TMS Protein-4 (UBP4) Family (TC 9.B.249).